Relations of Homo sapiens SLC4A7 in Comparative Toxicogenomics Database, through Pathway Commons
This database curates links between chemicals and genes. Its gene-to-gene pairs are inferred by rule, often only because both genes are linked to the same chemical, so the cited papers may not show a direct effect.

SLC4A7 changes the state of A2M [PMID 17687451, 23896426]; ABLIM1 [PMID 17687451, 28903495]; ACP1 [PMID 17687451, 28903495]; ADCYAP1R1 [PMID 17687451, 28903495]; ADD1 [PMID 17687451, 28903495]; ADGRB2 [PMID 17687451, 28903495]; ADGRL1 [PMID 17687451, 28903495]; AFF4 [PMID 17687451, 28903495]; AGPAT5 [PMID 17687451, 28903495]; AGT [PMID 17687451, 23896426]; AGTPBP1 [PMID 17687451, 28903495]; AKR1C1 [PMID 17687451, 28903495]; AKR1C2 [PMID 17687451, 28903495]; ALB [PMID 17687451, 23896426]; ALCAM [PMID 17687451, 28903495]; AMN1 [PMID 17687451, 28903495]; ANK2 [PMID 17687451, 28903495]; ANK3 [PMID 17687451, 28903495]; ANKRD12 [PMID 17687451, 28903495]; ANXA2 [PMID 17687451, 23896426]; AP2A1 [PMID 17687451, 28903495]; AP2B1 [PMID 17687451, 28903495]; APBA2 [PMID 17687451, 28903495]; APCS [PMID 17687451, 23896426]; APLP2 [PMID 17687451, 28903495].
SLC4A7 changes the state of APOA1 [PMID 17687451, 23896426]; APOA2 [PMID 17687451, 23896426]; APP [PMID 17687451, 25673500, 28903495, 31843630]; ARHGAP1 [PMID 17687451, 28903495]; ARHGEF12 [PMID 17687451, 28903495]; ARL1 [PMID 17687451, 28903495]; ARL5A [PMID 17687451, 28903495]; ARMC8 [PMID 17687451, 28903495]; ATF2 [PMID 17687451, 28903495]; ATP2B4 [PMID 17687451, 28903495]; ATP5F1C [PMID 17687451, 28903495]; ATXN2 [PMID 17687451, 28903495]; AUTS2 [PMID 17687451, 28903495]; AZGP1 [PMID 17687451, 23896426]; B3GALNT1 [PMID 17687451, 28903495]; BAG6 [PMID 17687451, 28903495]; BBX [PMID 17687451, 28903495]; BCORL1 [PMID 17687451, 28903495]; BGLAP [PMID 17687451, 31756223]; BLOC1S6 [PMID 17687451, 28903495]; BTBD10 [PMID 17687451, 28903495]; BTBD8 [PMID 17687451, 28903495]; C3 [PMID 17687451, 23896426]; CABYR [PMID 17687451, 28903495]; CACHD1 [PMID 17687451, 28903495].
SLC4A7 changes the state of CADM3 [PMID 17687451, 28903495]; CADPS [PMID 17687451, 28903495]; CALML5 [PMID 17687451, 23896426]; CAMK2D [PMID 17687451, 28903495]; CAMK2G [PMID 17687451, 28903495]; CAMLG [PMID 17687451, 28903495]; CASP14 [PMID 17687451, 23896426]; CASP3 [PMID 17687451, 29115570, 30738203, 33242459, 35300571, 37397918]; CASP9 [PMID 17687451, 29115570]; CBLB [PMID 17687451, 28903495]; CCSER2 [PMID 17687451, 28903495]; CD200 [PMID 17687451, 28903495]; CDC16 [PMID 17687451, 28903495]; CEP57 [PMID 17687451, 28903495]; CHD3 [PMID 17687451, 28903495]; CHID1 [PMID 17687451, 28903495]; CHL1 [PMID 17687451, 28903495]; CHMP3 [PMID 17687451, 28903495]; CHST11 [PMID 17687451, 28903495]; CLASP2 [PMID 17687451, 28903495]; CLIP2 [PMID 17687451, 28903495]; CLSTN1 [PMID 17687451, 28903495]; CLTA [PMID 17687451, 28903495]; CMC2 [PMID 17687451, 28903495]; COA8 [PMID 17687451, 28903495].
SLC4A7 changes the state of COX20 [PMID 17687451, 28903495]; CP [PMID 15703452, 17687451, 23896426]; CRACD [PMID 17687451, 28903495]; CRELD1 [PMID 17687451, 28903495]; CSTA [PMID 17687451, 23896426]; CTNND1 [PMID 17687451, 28903495]; DAAM1 [PMID 17687451, 28903495]; DAPK1 [PMID 17687451, 28903495]; DCD [PMID 17687451, 23896426]; DENND5A [PMID 17687451, 28903495]; DERL1 [PMID 17687451, 28903495]; DGUOK [PMID 17687451, 28903495]; DMAC2 [PMID 17687451, 28903495]; DMD [PMID 17687451, 28903495]; DMTN [PMID 17687451, 28903495]; DNAAF9 [PMID 17687451, 28903495]; DSG1 [PMID 17687451, 23896426]; DSP [PMID 17687451, 23896426]; DST [PMID 17687451, 28903495]; EBF3 [PMID 17687451, 28903495]; EEF1D [PMID 17687451, 28903495]; EGLN1 [PMID 17687451, 28903495]; EHBP1 [PMID 17687451, 28903495]; ELAVL2 [PMID 17687451, 28903495]; ELOC [PMID 17687451, 28903495].
SLC4A7 changes the state of EPB41 [PMID 17687451, 28903495]; EPB41L3 [PMID 17687451, 28903495]; EPS15L1 [PMID 17687451, 28903495]; EXOC7 [PMID 17687451, 28903495]; F2 [PMID 17687451, 23896426]; FABP5 [PMID 17687451, 23896426]; FAM131A [PMID 17687451, 28903495]; FAM171B [PMID 17687451, 28903495]; FCHSD2 [PMID 17687451, 28903495]; FER [PMID 17687451, 28903495]; FGFR1OP2 [PMID 17687451, 28903495]; FHL1 [PMID 17687451, 28903495]; FHOD3 [PMID 17687451, 28903495]; FLNA [PMID 17687451, 28903495]; FLOT2 [PMID 17687451, 28903495]; FLVCR1 [PMID 17687451, 28903495]; FNBP1L [PMID 17687451, 28903495]; FNTA [PMID 17687451, 28903495]; G3BP2 [PMID 17687451, 28903495]; GAPDH [PMID 17687451, 23896426]; GC [PMID 17687451, 23896426]; GMFB [PMID 17687451, 28903495]; GNAS [PMID 17687451, 28903495]; GOLGA4 [PMID 17687451, 28903495]; GPM6B [PMID 17687451, 28903495].
SLC4A7 changes the state of GRIA1 [PMID 17687451, 28903495]; GSK3B [PMID 17687451, 28903495]; GSTA4 [PMID 17687451, 28903495]; HBB [PMID 17687451, 23896426]; HGSNAT [PMID 17687451, 28903495]; HIKESHI [PMID 17687451, 28903495]; HMGCS1 [PMID 17687451, 28903495]; HNRNPC [PMID 17687451, 28903495]; HNRNPD [PMID 17687451, 28903495]; HNRNPM [PMID 17687451, 28903495]; HNRNPR [PMID 17687451, 28903495]; HP [PMID 17687451, 23896426]; HPX [PMID 17687451, 23896426]; HRAS [PMID 17687451, 28903495]; HRG [PMID 17687451, 23896426]; HRNR [PMID 17687451, 23896426]; HSPH1 [PMID 17687451, 28903495]; IARS1 [PMID 17687451, 28903495]; IDI1 [PMID 17687451, 28903495]; IGF2BP2 [PMID 17687451, 28903495]; IGH [PMID 17687451, 23896426]; IGHA1 [PMID 17687451, 23896426]; IGHG4 [PMID 17687451, 23896426]; IGHM [PMID 17687451, 23896426]; IGKV3-20 [PMID 17687451, 23896426].
SLC4A7 changes the state of IGKV3D-15 [PMID 17687451, 23896426]; INIP [PMID 17687451, 28903495]; INPP4A [PMID 17687451, 28903495]; ISCU [PMID 17687451, 28903495]; ITIH4 [PMID 17687451, 23896426]; JCHAIN [PMID 17687451, 23896426]; JUP [PMID 17687451, 23896426]; KDM1A [PMID 17687451, 28903495]; KHDRBS3 [PMID 17687451, 28903495]; KIAA1191 [PMID 17687451, 28903495]; KIDINS220 [PMID 17687451, 28903495]; KIF21A [PMID 17687451, 28903495]; KIF2A [PMID 17687451, 28903495]; KIF5C [PMID 17687451, 28903495]; KMT2E [PMID 17687451, 28903495]; KMT5B [PMID 17687451, 28903495]; KNG1 [PMID 17687451, 23896426]; KRT1 [PMID 17687451, 23896426]; KRT10 [PMID 17687451, 23896426]; KRT14 [PMID 17687451, 23896426]; KRT15 [PMID 17687451, 23896426]; KRT16 [PMID 17687451, 23896426]; KRT17 [PMID 17687451, 23896426]; KRT2 [PMID 17687451, 23896426]; KRT5 [PMID 17687451, 23896426].
SLC4A7 changes the state of KRT6B [PMID 17687451, 23896426]; KRT6C [PMID 17687451, 23896426]; KRT9 [PMID 17687451, 23896426]; KYAT3 [PMID 17687451, 28903495]; LCORL [PMID 17687451, 28903495]; LHPP [PMID 17687451, 28903495]; LIFR [PMID 17687451, 28903495]; LIMCH1 [PMID 17687451, 28903495]; LRRC27 [PMID 17687451, 28903495]; LRRFIP2 [PMID 17687451, 28903495]; LRRN3 [PMID 17687451, 28903495]; LSS [PMID 17687451, 28903495]; MACIR [PMID 17687451, 28903495]; MAGI1 [PMID 17687451, 28903495]; MAP4 [PMID 17687451, 28903495]; MAP4K4 [PMID 17687451, 28903495]; MARCHF7 [PMID 17687451, 28903495]; MARK3 [PMID 17687451, 28903495]; MARK4 [PMID 17687451, 28903495]; MAST1 [PMID 17687451, 28903495]; MATR3 [PMID 17687451, 28903495]; MAZ [PMID 17687451, 28903495]; MECP2 [PMID 17687451, 28903495]; MED10 [PMID 17687451, 28903495]; MED31 [PMID 17687451, 28903495].
SLC4A7 changes the state of MEGF8 [PMID 17687451, 28903495]; METTL26 [PMID 17687451, 28903495]; METTL5 [PMID 17687451, 28903495]; MFF [PMID 17687451, 28903495]; MIR9-1HG [PMID 17687451, 28903495]; MLH1 [PMID 17687451, 28903495]; MME [PMID 17687451, 25673500]; MMP24 [PMID 17687451, 28903495]; MOB4 [PMID 17687451, 28903495]; MRPS11 [PMID 17687451, 28903495]; MRPS18C [PMID 17687451, 28903495]; MSI1 [PMID 17687451, 28903495]; MSL1 [PMID 17687451, 28903495]; MTA1 [PMID 17687451, 28903495]; MTDH [PMID 17687451, 28903495]; MTIF3 [PMID 17687451, 28903495]; MXRA7 [PMID 17687451, 28903495]; MYL6 [PMID 17687451, 28903495]; NCDN [PMID 17687451, 28903495]; NCKAP1 [PMID 17687451, 28903495]; NCOA1 [PMID 17687451, 28903495]; NEDD4L [PMID 17687451, 28903495]; NENF [PMID 17687451, 28903495]; NEO1 [PMID 17687451, 28903495]; NEPRO [PMID 17687451, 28903495].
SLC4A7 changes the state of NLGN2 [PMID 17687451, 28903495]; NLGN3 [PMID 17687451, 28903495]; NOVA1 [PMID 17687451, 28903495]; NPR2 [PMID 17687451, 28903495]; NRCAM [PMID 17687451, 28903495]; NREP [PMID 17687451, 28903495]; NRXN1 [PMID 17687451, 28903495]; NRXN2 [PMID 17687451, 28903495]; NRXN3 [PMID 17687451, 28903495]; NT5C2 [PMID 17687451, 28903495]; NTRK2 [PMID 17687451, 28903495]; OCRL [PMID 17687451, 28903495]; OLA1 [PMID 17687451, 28903495]; ORC4 [PMID 17687451, 28903495]; ORM1 [PMID 17687451, 23896426]; ORM2 [PMID 17687451, 23896426]; OS9 [PMID 17687451, 28903495]; OSBPL9 [PMID 17687451, 28903495]; OXR1 [PMID 17687451, 28903495]; PAFAH1B1 [PMID 17687451, 28903495]; PAPOLA [PMID 17687451, 28903495]; PAQR3 [PMID 17687451, 28903495]; PARP1 [PMID 17687451, 29115570]; PCM1 [PMID 17687451, 28903495]; PDCD4 [PMID 17687451, 28903495].
SLC4A7 changes the state of PDE9A [PMID 17687451, 28903495]; PI4KB [PMID 17687451, 28903495]; PIGX [PMID 17687451, 28903495]; PIP [PMID 17687451, 23896426]; PITHD1 [PMID 17687451, 28903495]; PKIA [PMID 17687451, 28903495]; PLGRKT [PMID 17687451, 28903495]; PLXNB2 [PMID 17687451, 28903495]; PNISR [PMID 17687451, 28903495]; POLDIP3 [PMID 17687451, 28903495]; POSTN [PMID 17687451, 28903495]; PPP2R3C [PMID 17687451, 28903495]; PPP2R5C [PMID 17687451, 28903495]; PPP6C [PMID 17687451, 28903495]; PREPL [PMID 17687451, 28903495]; PRL [PMID 17687451, 32004626]; PRMT9 [PMID 17687451, 28903495]; PSMA5 [PMID 17687451, 28903495]; PSMB7 [PMID 17687451, 28903495]; PSMD13 [PMID 17687451, 28903495]; PTK2 [PMID 17687451, 28903495, 30738203]; PTPMT1 [PMID 17687451, 28903495]; PTPRF [PMID 17687451, 28903495]; PTS [PMID 17687451, 28903495]; PUF60 [PMID 17687451, 28903495].
SLC4A7 changes the state of PZP [PMID 17687451, 23896426]; R3HDM2 [PMID 17687451, 28903495]; RAB1A [PMID 17687451, 28903495]; RAB30 [PMID 17687451, 28903495]; RAB3GAP1 [PMID 17687451, 28903495]; RAD23B [PMID 17687451, 28903495]; RALGDS [PMID 17687451, 28903495]; RALGPS1 [PMID 17687451, 28903495]; RAN [PMID 17687451, 28903495]; RAP1B [PMID 17687451, 28903495]; RBM12 [PMID 17687451, 28903495]; RBM26 [PMID 17687451, 28903495]; RBM5 [PMID 17687451, 28903495]; RBM6 [PMID 17687451, 28903495]; RFX3 [PMID 17687451, 28903495]; RLIG1 [PMID 17687451, 28903495]; RNF146 [PMID 17687451, 28903495]; RNF38 [PMID 17687451, 28903495]; RNMT [PMID 17687451, 28903495]; RPRD2 [PMID 17687451, 28903495]; RPS6KA2 [PMID 17687451, 28903495]; RPS6KL1 [PMID 17687451, 28903495]; RSPRY1 [PMID 17687451, 28903495]; RTN4 [PMID 17687451, 28903495]; RUFY1 [PMID 17687451, 28903495].
SLC4A7 changes the state of RUNX1T1 [PMID 17687451, 28903495]; S100A9 [PMID 7552751, 8445331, 9235899, 9651366, 10026247, 10347222 and 29 more]; SAP30BP [PMID 17687451, 28903495]; SAT2 [PMID 17687451, 28903495]; SBF1 [PMID 17687451, 28903495]; SCG3 [PMID 17687451, 28903495]; SDHC [PMID 17687451, 28903495]; SEC31A [PMID 17687451, 28903495]; SELENOP [PMID 17687451, 23896426]; SEMA6A [PMID 17687451, 28903495]; SERPINA1 [PMID 17687451, 23896426]; SERPINA3 [PMID 17687451, 23896426]; SERPINB3 [PMID 17687451, 23896426]; SEZ6L [PMID 17687451, 28903495]; SFXN1 [PMID 17687451, 28903495]; SH3KBP1 [PMID 17687451, 28903495]; SHC3 [PMID 17687451, 28903495]; SHKBP1 [PMID 17687451, 28903495]; SKA2 [PMID 17687451, 28903495]; SMIM7 [PMID 17687451, 28903495]; SMPD4 [PMID 17687451, 28903495]; SMR3B [PMID 17687451, 23896426]; SNAP25 [PMID 17687451, 28903495]; SNRPA1 [PMID 17687451, 28903495]; SNW1 [PMID 17687451, 28903495].
SLC4A7 changes the state of SPATS2L [PMID 17687451, 28903495]; SPTAN1 [PMID 17687451, 28903495]; SQSTM1 [PMID 17687451, 28903495]; SS18L1 [PMID 17687451, 28903495]; ST8SIA2 [PMID 17687451, 28903495]; STARD3NL [PMID 17687451, 28903495]; STAU2 [PMID 17687451, 28903495]; SYNE2 [PMID 17687451, 28903495]; TAC1 [PMID 17687451, 28903495]; TACC2 [PMID 17687451, 28903495]; TAF2 [PMID 17687451, 28903495]; TAGLN3 [PMID 17687451, 28903495]; TBC1D7 [PMID 17687451, 28903495]; TCF12 [PMID 17687451, 28903495]; TCP1 [PMID 17687451, 28903495]; TERF1 [PMID 17687451, 28903495]; TF [PMID 15703452, 17687451, 21792595, 23896426]; TIA1 [PMID 17687451, 28903495]; TM7SF3 [PMID 17687451, 28903495]; TM9SF3 [PMID 17687451, 28903495]; TMEM14A [PMID 17687451, 28903495]; TMEM263 [PMID 17687451, 28903495]; TMEM9B [PMID 17687451, 28903495]; TMOD2 [PMID 17687451, 28903495]; TNK2 [PMID 17687451, 28903495].
SLC4A7 changes the state of TPD52L2 [PMID 17687451, 28903495]; TRAK2 [PMID 17687451, 28903495]; TRAPPC12 [PMID 17687451, 28903495]; TRIM16 [PMID 17687451, 28903495]; TSC2 [PMID 17687451, 28903495]; TSG101 [PMID 17687451, 28903495]; TSPAN5 [PMID 17687451, 28903495]; TTL [PMID 17687451, 28903495]; U2AF1 [PMID 17687451, 28903495]; UBE2B [PMID 17687451, 28903495]; UBE2J2 [PMID 17687451, 28903495]; UBE2K [PMID 17687451, 28903495]; UBE2Q2 [PMID 17687451, 28903495]; UBE2R2 [PMID 17687451, 28903495]; UBE2V1 [PMID 17687451, 28903495]; UBFD1 [PMID 17687451, 28903495]; UPF3A [PMID 17687451, 28903495]; UQCRB [PMID 17687451, 28903495]; USP10 [PMID 17687451, 28903495]; USP12 [PMID 17687451, 28903495]; USP32 [PMID 17687451, 28903495]; VAV2 [PMID 17687451, 28903495]; VCAN [PMID 17687451, 28903495]; VEGFA [PMID 17687451, 28903495]; WIPI2 [PMID 17687451, 28903495].
SLC4A7 changes the state of WNK1 [PMID 17687451, 28903495]; WRAP73 [PMID 17687451, 28903495]; YBX1 [PMID 17687451, 28903495]; ZC3H7A [PMID 17687451, 28903495]; ZCCHC17 [PMID 17687451, 28903495]; ZFAND1 [PMID 17687451, 28903495]; ZFAND3 [PMID 17687451, 28903495]; ZFAND5 [PMID 17687451, 28903495]; ZFAND6 [PMID 17687451, 28903495]; ZFYVE27 [PMID 17687451, 28903495]; ZIM2 [PMID 17687451, 28903495]; ZMIZ1 [PMID 17687451, 28903495].
SLC4A7 controls production of lead(0) [PMID 17687451].
SLC4A7 has its expression controlled by INS [PMID 28628672]; NOG [PMID 27188386]; PPARG [PMID 16197558].
SLC4A7 has its state changed by AQP7 [PMID 11972053, 32406909]; AQP9 [PMID 11972053, 19341753, 32406909]; AS3MT [PMID 28537708, 32406909]; CTSL [PMID 23968587, 32406909]; GSTO1 [PMID 16930657, 32406909]; PNP [PMID 12928150, 19248796, 32406909]; SLCO1B1 [PMID 16479312, 32406909].
SLC4A7 is affected by (-)-demecolcine [PMID 23649840]; (-)-epigallocatechin 3-gallate [PMID 22079256]; 17beta-estradiol [PMID 20660070, 31614463]; 17beta-hydroxy-5alpha-androstan-3-one [PMID 29581250]; 2,3,7,8-tetrachlorodibenzodioxine [PMID 20106945, 21632981, 22298810, 32109520, 33387578]; 3-isobutyl-1-methyl-7H-xanthine [PMID 28628672]; BKM120 [PMID 36139627]; Delta(9)-tetrahydrocannabinol [PMID 16597638]; FR900359 [PMID 37730182]; Selenium [PMID 19244175]; Vincristine [PMID 23649840]; Vitamin E [PMID 19244175]; acrolein [PMID 32699268]; aflatoxin B1 [PMID 27153756]; all-trans-retinoic acid [PMID 15498508]; alpha-pinene [PMID 32699268]; aristolochic acid A [PMID 33212167]; arsenite(3-) [PMID 32406909]; benzo[a]pyrene [PMID 21871943, 27901495]; bisphenol A [PMID 28628672]; bisphenol F [PMID 28628672]; caffeine [PMID 35688186]; calcitriol [PMID 16002434, 26485663]; carbamazepine [PMID 25979313]; chromium(6+) [PMID 30690063].
SLC4A7 is affected by ciglitazone [PMID 16197558]; cisplatin [PMID 27392435]; cobalt dichloride [PMID 19376846]; copper(II) sulfate [PMID 19549813]; coumarin [PMID 35688186]; crocidolite asbestos [PMID 18687144]; cyclosporin A [PMID 20106945, 22147139, 25562108]; deoxynivalenol [PMID 31863870]; dexamethasone [PMID 28628672]; dorsomorphin [PMID 27188386]; entinostat [PMID 27188386]; ethyl methanesulfonate [PMID 23649840]; formaldehyde [PMID 23649840]; indometacin [PMID 28628672]; ivermectin [PMID 32959892]; leflunomide [PMID 28988120]; methyl methanesulfonate [PMID 23649840]; methylmercury chloride [PMID 27188386, 28001369]; nickel dichloride [PMID 17312168]; ozone [PMID 23033980, 32699268]; paracetamol [PMID 17562736, 25458485, 26497421, 29067470, 33387578]; perfluorooctanoic acid [PMID 26879310]; polychlorobiphenyl [PMID 21334430]; potassium chromate [PMID 22079256, 22714537]; progesterone [PMID 20660070].
SLC4A7 is affected by quercetin [PMID 21632981]; ribonucleotide; silver molecular entity [PMID 29703973]; sotorasib [PMID 36139627]; tamibarotene [PMID 15498508]; testosterone enanthate [PMID 17440010]; trametinib [PMID 36139627]; trichostatin A [PMID 24935251]; valproic acid [PMID 23179753, 25192806, 25979313, 27188386, 29427782]; volatile organic compound [PMID 32699268]; vorinostat [PMID 27188386].
SLC4A7 is in a complex with G3BP1.